multidrug efflux pump
KEGG ortholog K18307
Symbol: mexI

[Pathways]
Quorum sensing (map02024)

[Functional classification]
KEGG Orthology (KO) > Brite Hierarchies > Protein families: signaling and cellular processes > Transporters
Transporters > Other transporters > Electrochemical potential-driven transporters

[Genes in model organisms]
Pseudomonas aeruginosa PAO1: mexI

[Cross-references]
COG: COG0841
TC: 2.A.6.2.20 2.A.6.2.32

[References]
Aendekerk S et al. Characterization of a new efflux pump, MexGHI-OpmD, from Pseudomonas aeruginosa that confers resistance to vanadium. Microbiology 148:2371-81 (2002) doi:10.1099/00221287-148-8-2371
